Regulated entity: HTR1E
Type: protein
Organism: Homo sapiens
Identifier: P28566
Protein name: 5-hydroxytryptamine receptor 1E

Curated causal relations that act on it:
(S,S)-asenapine (chemical) up-regulates the activity of HTR1E by chemical activation.
  Evidence (PMID 8935801; Chlorocebus aethiops): Risperidone and its active metabolite 9-OH-risperidone were compared to reference antipsychotic drugs (haloperidol, pipamperone, fluspirilene, clozapine, zotepine) and compounds under development (olanzapine, seroquel, sertindole, ORG-5222, ziprasidone) for in vitro binding to neurotransmitter receptors in brain tissue and on membranes of recombinant cells expressing cloned human receptors and for in vivo occupancy of neurotransmitter receptors in rat and guinea-pig brain following acute treatment (2 h., s.c.). The binding affinities of the compounds for various neurotransmitter receptors were measured using membrane preparations of animal brain regions and of recombinant cells expressing cloned, mostly human receptors. Receptors, tissues and cells are indicated in Table I; results are shown in Table 4A-B.

clozapine (chemical) up-regulates the activity of HTR1E by chemical activation.
  Evidence (PMID 8935801; Chlorocebus aethiops, COS-7 cell): Risperidone and its active metabolite 9-OH-risperidone were compared to reference antipsychotic drugs (haloperidol, pipamperone, fluspirilene, clozapine, zotepine) and compounds under development (olanzapine, seroquel, sertindole, ORG-5222, ziprasidone) for in vitro binding to neurotransmitter receptors in brain tissue and on membranes of recombinant cells expressing cloned human receptors and for in vivo occupancy of neurotransmitter receptors in rat and guinea-pig brain following acute treatment (2 h., s.c.). The binding affinities of the compounds for various neurotransmitter receptors were measured using membrane preparations of animal brain regions and of recombinant cells expressing cloned, mostly human receptors. Receptors, tissues and cells are indicated in Table I; results are shown in Table 4A-B.

olanzapine (chemical) up-regulates the activity of HTR1E by chemical activation.
  Evidence (PMID 8935801; Chlorocebus aethiops, COS-7 cell): Risperidone and its active metabolite 9-OH-risperidone were compared to reference antipsychotic drugs (haloperidol, pipamperone, fluspirilene, clozapine, zotepine) and compounds under development (olanzapine, seroquel, sertindole, ORG-5222, ziprasidone) for in vitro binding to neurotransmitter receptors in brain tissue and on membranes of recombinant cells expressing cloned human receptors and for in vivo occupancy of neurotransmitter receptors in rat and guinea-pig brain following acute treatment (2 h., s.c.). The binding affinities of the compounds for various neurotransmitter receptors were measured using membrane preparations of animal brain regions and of recombinant cells expressing cloned, mostly human receptors. Receptors, tissues and cells are indicated in Table I; results are shown in Table 4A-B.

quetiapine (chemical) up-regulates the activity of HTR1E by chemical activation.
  Evidence (PMID 8935801; Chlorocebus aethiops): Risperidone and its active metabolite 9-OH-risperidone were compared to reference antipsychotic drugs (haloperidol, pipamperone, fluspirilene, clozapine, zotepine) and compounds under development (olanzapine, seroquel, sertindole, ORG-5222, ziprasidone) for in vitro binding to neurotransmitter receptors in brain tissue and on membranes of recombinant cells expressing cloned human receptors and for in vivo occupancy of neurotransmitter receptors in rat and guinea-pig brain following acute treatment (2 h., s.c.). The binding affinities of the compounds for various neurotransmitter receptors were measured using membrane preparations of animal brain regions and of recombinant cells expressing cloned, mostly human receptors. Receptors, tissues and cells are indicated in Table I; results are shown in Table 4A-B.

serotonin (small molecule) up-regulates the activity of HTR1E by chemical activation.
  Evidence (PMID 25601315; Homo sapiens, neuron): Serotonin or 5-hydroxytryptamine (5-HT) remains one of the most widely studied chemical messengers. Serotonin produces a myriad of physiological effects in humans, mediated through 14 distinct receptor subtypes, of which 13 are G protein coupled receptors (GPCRs), and one ligand-gated cation channel

serotonin(1+) (small molecule) up-regulates the activity of HTR1E by chemical activation.
  Evidence (PMID 31160049; Homo sapiens; Ligand-GPCR dataset): Here we systematically quantified ligand-induced interactions between 148 GPCRs and all 11 unique G alpha subunit C-termini. For each receptor, we probed chimeric G alpha subunit activation via a transforming growth factor-alpha (TGF alpha) shedding response in HEK293 cells lacking endogenous Gq/11- and G12/13- signaling.   We defined positive coupling if any member of the subfamily scored LogRAi ≥ -1 and negative coupling if all of the members scored LogRAi < -1 (Figure 3A-B). ROC analysis gives AUC = 0.78 (Figure S4A) when considering high-confidence known coupling data and suggested a threshold of LogRAi ≥ -1.0 for defining true couplings.   The score associated to this interaction has a LogRAi ≥ -1.0.

ziprasidone (chemical) up-regulates the activity of HTR1E by chemical activation.
  Evidence (PMID 8935801; Chlorocebus aethiops, COS-7 cell): Risperidone and its active metabolite 9-OH-risperidone were compared to reference antipsychotic drugs (haloperidol, pipamperone, fluspirilene, clozapine, zotepine) and compounds under development (olanzapine, seroquel, sertindole, ORG-5222, ziprasidone) for in vitro binding to neurotransmitter receptors in brain tissue and on membranes of recombinant cells expressing cloned human receptors and for in vivo occupancy of neurotransmitter receptors in rat and guinea-pig brain following acute treatment (2 h., s.c.). The binding affinities of the compounds for various neurotransmitter receptors were measured using membrane preparations of animal brain regions and of recombinant cells expressing cloned, mostly human receptors. Receptors, tissues and cells are indicated in Table I; results are shown in Table 4A-B.

8-[4,4-bis(4-fluorophenyl)butyl]-1-phenyl-1,3,8-triazaspiro[4.5]decan-4-one (chemical) down-regulates the activity of HTR1E by chemical inhibition.
  Evidence (PMID 8935801; Chlorocebus aethiops, COS-7 cell): Risperidone and its active metabolite 9-OH-risperidone were compared to reference antipsychotic drugs (haloperidol, pipamperone, fluspirilene, clozapine, zotepine) and compounds under development (olanzapine, seroquel, sertindole, ORG-5222, ziprasidone) for in vitro binding to neurotransmitter receptors in brain tissue and on membranes of recombinant cells expressing cloned human receptors and for in vivo occupancy of neurotransmitter receptors in rat and guinea-pig brain following acute treatment (2 h., s.c.). The binding affinities of the compounds for various neurotransmitter receptors were measured using membrane preparations of animal brain regions and of recombinant cells expressing cloned, mostly human receptors. Receptors, tissues and cells are indicated in Table I; results are shown in Table 4A-B.

paliperidone (chemical) down-regulates the activity of HTR1E by chemical inhibition.
  Evidence (PMID 8935801; Chlorocebus aethiops, COS-7 cell): Risperidone and its active metabolite 9-OH-risperidone were compared to reference antipsychotic drugs (haloperidol, pipamperone, fluspirilene, clozapine, zotepine) and compounds under development (olanzapine, seroquel, sertindole, ORG-5222, ziprasidone) for in vitro binding to neurotransmitter receptors in brain tissue and on membranes of recombinant cells expressing cloned human receptors and for in vivo occupancy of neurotransmitter receptors in rat and guinea-pig brain following acute treatment (2 h., s.c.). The binding affinities of the compounds for various neurotransmitter receptors were measured using membrane preparations of animal brain regions and of recombinant cells expressing cloned, mostly human receptors. Receptors, tissues and cells are indicated in Table I; results are shown in Table 4A-B.

risperidone (chemical) down-regulates the activity of HTR1E by chemical inhibition.
  Evidence (PMID 8935801; Chlorocebus aethiops, COS-7 cell): Risperidone and its active metabolite 9-OH-risperidone were compared to reference antipsychotic drugs (haloperidol, pipamperone, fluspirilene, clozapine, zotepine) and compounds under development (olanzapine, seroquel, sertindole, ORG-5222, ziprasidone) for in vitro binding to neurotransmitter receptors in brain tissue and on membranes of recombinant cells expressing cloned human receptors and for in vivo occupancy of neurotransmitter receptors in rat and guinea-pig brain following acute treatment (2 h., s.c.). The binding affinities of the compounds for various neurotransmitter receptors were measured using membrane preparations of animal brain regions and of recombinant cells expressing cloned, mostly human receptors. Receptors, tissues and cells are indicated in Table I; results are shown in Table 4A-B.

sertindole (chemical) down-regulates the activity of HTR1E by chemical inhibition.
  Evidence (PMID 8935801; Chlorocebus aethiops): Risperidone and its active metabolite 9-OH-risperidone were compared to reference antipsychotic drugs (haloperidol, pipamperone, fluspirilene, clozapine, zotepine) and compounds under development (olanzapine, seroquel, sertindole, ORG-5222, ziprasidone) for in vitro binding to neurotransmitter receptors in brain tissue and on membranes of recombinant cells expressing cloned human receptors and for in vivo occupancy of neurotransmitter receptors in rat and guinea-pig brain following acute treatment (2 h., s.c.). The binding affinities of the compounds for various neurotransmitter receptors were measured using membrane preparations of animal brain regions and of recombinant cells expressing cloned, mostly human receptors. Receptors, tissues and cells are indicated in Table I; results are shown in Table 4A-B.

zotepine (chemical) down-regulates the activity of HTR1E by chemical inhibition.
  Evidence (PMID 8935801; Chlorocebus aethiops, COS-7 cell): Risperidone and its active metabolite 9-OH-risperidone were compared to reference antipsychotic drugs (haloperidol, pipamperone, fluspirilene, clozapine, zotepine) and compounds under development (olanzapine, seroquel, sertindole, ORG-5222, ziprasidone) for in vitro binding to neurotransmitter receptors in brain tissue and on membranes of recombinant cells expressing cloned human receptors and for in vivo occupancy of neurotransmitter receptors in rat and guinea-pig brain following acute treatment (2 h., s.c.). The binding affinities of the compounds for various neurotransmitter receptors were measured using membrane preparations of animal brain regions and of recombinant cells expressing cloned, mostly human receptors. Receptors, tissues and cells are indicated in Table I; results are shown in Table 4A-B.